Paeonia suffruticosa Andrews root extract ameliorates photoaging via regulating IRS1/PI3K/FOXO pathway
Paeonia suffruticosa Andrews root extract ameliorates photoaging via regulating IRS1/PI3K/FOXO pathway. Junxi Liu, et al. Front Pharmacol. 2025;16(NA). PMC11923548, F10

The mechanism by which PSAE improves photodamage by regulating the IRS1/PI3K/FOXO signaling pathway

Possible Homo sapiens genes, matched automatically to the figure's text: ATM, IRS1, MTOR, GADD45A, CAT, KEAP1
